wighteone and luteone biosynthesis

Organisms with evidence: Glycyrrhiza glabra, Lupinus albus
Source: PlantCyc 17.0

Reaction steps:
1. genistein + prenyl pyrophosphate => lupiwighteone + pyrophosphate (EC 2.5.1; RXN-7781)
   no enzyme is linked to this step in the database
2. genistein + prenyl pyrophosphate => isowighteone + pyrophosphate (EC 2.5.1; RXN-7780)
   no enzyme is linked to this step in the database
3. genistein + a reduced [NADPH-hemoprotein reductase] + dioxygen => 2'-hydroxygenistein + an oxidized [NADPH-hemoprotein reductase] + H2O (EC 1.14.14.90; RXN-7141)
   enzyme: isoflavone-2'-hydroxylase [Glycyrrhiza glabra], encoded by CYP81E1
   follows step 1
4. 2'-hydroxygenistein + prenyl pyrophosphate => phaseoluteone + pyrophosphate (EC 2.5.1; RXN-7779)
   no enzyme is linked to this step in the database
5. 2'-hydroxygenistein + prenyl pyrophosphate => luteone + pyrophosphate (EC 2.5.1; RXN-7142)
   enzyme: DMAPP:isoflavone dimethylallyl transferase [Lupinus albus], gene not recorded
   follows step 3
6. genistein + prenyl pyrophosphate => wighteone + pyrophosphate (EC 2.5.1; RXN-7143)
   enzyme: DMAPP:isoflavone dimethylallyl transferase [Lupinus albus], gene not recorded
   follows step 1, 2

Genes (1): CYP81E1

Identifier: PWY-4502
Pathway class: Isoflavonoid Phytoalexin Biosynthesis; Isoflavonoid Biosynthesis
Part of: superpathway of isoflavonoids (via naringenin)
Linked pathways: 2'-hydroxygenistein -> kievitone biosynthesis; genistein -> isoflavonoid biosynthesis II
Expected taxonomic range: Fabaceae
References: PMID 3956488, 9790908

Summary:
General background: Wighteone and luteone are complex prenylated isoflavones frequently found within the tribe Phaseolae of the legume family. Their isomers isowighteone and lupiwighteone as well as phaseoluteone have also been isolated from various legume plants. Monoprenylated isoflavones are both involved in defense mechanisms against pathogens and nod gene induction. Prenylated isoflavones such as wighteone and luteone along with the prenylated isoflavanone kievitone have been observed to be more active against pathogens then their non-prenylated analogues (dalbergioidin, genistein, 2'-hydroxygenistein). It has been proposed that the greater lipid-solubility of the prenylated compounds may improve their efficiency. Interestingly, monoprenylated isoflavones have been characterized as pre-infectional antifungal agent in the genus Lupinus which is different from other phytoalexins which accumulate post-infectional in response to pathogens. About the pathway: The hydroxylation of genistein is carried out by the isoflavone-2'-hydroxylase (I2'H). However, the enzyme(s) isolated from different species have demonstrated various substrate preferences. While I2'H does not hydroxylate genistein in chickpea the 2'-hydroxylation is carried out in soybean [PMID 3956488] and licorice [PMID 9790908]. The intermediate 2'-hydroxygenistein is a branch point leading to the biosynthesis of prenylated isoflavanones such as dalbergioidin and kievitone (kievitone biosynthesis). Lupinus albus possesses the enzymatic ability to monoprenylate genistein and its 2'-hydroxyl derivative. The enzyme activity is strongly increased upon wounding but the enzyme does not respond to elicitors. However, the question of how the mixture of isomers is obtained remains to be investigated.
